Reaction: H+ + NADPH + S-((2E)-Oct-2-enoyl)-N-acetylcysteamine <-> NADP+ + S-Octanoyl-N-acetylcysteamine (SABIO-RK)

Bacillus subtilis: enoyl-[acyl-carrier-protein] reductase (NADPH, A-specific) (EC 1.3.1.39), fabL (P71079). Source: The enoyl-[acyl-carrier-protein] reductases FabI and FabL from Bacillus subtilis (PMID 11007778).
  NADPH + S-((2E)-Oct-2-enoyl)-N-acetylcysteamine + H+ => S-Octanoyl-N-acetylcysteamine + NADP+; rate law Michaelis-Menten; recombinant; pH 7.5, 25 °C; Km(NADPH) 1.6e-05 M, concentration(S-((2E)-Oct-2-enoyl)-N-acetylcysteamine) 0.0001 M, concentration(NADPH) 0 to 0.0001 M
  S-((2E)-Oct-2-enoyl)-N-acetylcysteamine + NADPH + H+ => S-Octanoyl-N-acetylcysteamine + NADP+; inhibited by Triclosan